MRX1 (SGD:S000000879)
Organism: Saccharomyces cerevisiae S288C
Type: Gene Ontology causal activity model

Annotated activities:
- MRX1 has no recorded biological process [no data found: GO_REF:0000015]
- MRX1 has no recorded molecular function [no data found: GO_REF:0000015]
Other statements:
- MRX1 (located in mitochondrion) [high throughput direct assay: PMID 24769239]